Reaction: furaltadone [side 1] = furaltadone [side 2]
Mass and charge balanced. Transport between compartments.
Compounds:
- furaltadone (MNXM737940; seedM:cpd30643)

The same reaction in each source database:
- ModelSEED: furaltadone [inside] = furaltadone [outside]

Names: TrnRxn_cpd30643

Source identifiers: ModelSEED rxn39144
MetaNetX MNXR182751
